Pathway figure: Oral Cancer Stem Cells: Therapeutic Implications and Challenges
Paper: Oral Cancer Stem Cells: Therapeutic Implications and Challenges. Linah A. Shahoumi. Front Oral Health. 2021;2:685236. PMC8757826, F2
Text mining of the figure suggests these Homo sapiens genes: PTCH1, CD24, GLI1, GLI2, ALDH1A1, SMO, SMAD2, BMI1, SMAD3, SOX2, NANOG, CTNNB1, EGFR, EGF, CD44
Text mining of the figure suggests these Mus musculus genes: Ptch1, Gli1, Gli2, Aldh1a1, Smo, Tbr1, Smad2, Bmi1, Smad3, Sox2, Nanog, Ctnnb1, Egfr, Egf, Cd44

Caption: Mechanisms involved in CSC-induced drug resistance in HNSCC. EGF binds to the EGFR receptor tyrosine kinase resulting in activation and autophosphorylation of the receptor. This activates RAS and PI3K, triggering major signaling cascades that include MEK/ERK and PI3K/AKT. NOTCH-activated NICD1, upregulates the SIRT2/ALDH1A pathway. Hedgehog ligands (Hh) bind to Patched receptors and derepress the G-protein-coupled receptor (GPCR) SMO. Hh targets ALDH+ CSCs through GLI1 expression, which is regulated by ALDH1A1. WNT proteins bind to the Fz transmembrane receptor and the LRP 5/6 to form a functional complex. β-catenin then becomes uncoupled from the degradation complex and translocates to the nucleus to promote transcription of downstream targets. TGF-β is recognized by TβR1/2 resulting in the phosphorylation of SMAD 2/3 and formation of a SMAD 2/3/4 complex. These pathways are involved in regulating multiple biological functions of CSCs, including cell proliferation, migration, invasion, self-renewal and survival. EGF, epidermal growth factor; EGFR, epidermal growth factor receptor; Fz, frizzled; JAG, Jagged ligand; DLL, Delta-like ligand; DSB, double-strand break; NICD, intracellular domain of NOTCH protein; SMO, smoothened; MAPK, mitogen-activated protein kinase; PI3K, phosphoinositide 3-kinases; PATCH1, Protein patched homolog 1; TGF-β, transforming growth factor; TβR, transforming growth factor β receptor; ALDH1, Aldehyde dehydrogenase 1 family; BMI1, B lymphoma Mo-MLV insertion region 1 homolog; OCT4, Octamer-binding transcription factor 4; SOX2, Sex determining region Y-box 2; NANOG, Nanog homeobox.
